Nadolol
organism not stated, Comparative Toxicogenomics Database, MeSH D009248

Interactions in context:
- Nadolol binds to and results in decreased activity of ADRB1 protein (PMID 11577025, 17622774)
- Nadolol binds to and results in decreased activity of ADRB2 protein (PMID 11577025, 17622774)
